A KEGG ortholog group

Functional classification
KEGG Orthology (KO) > Not Included in Pathway or Brite > Poorly characterized > Function unknown

The ortholog described above: uncharacterized protein
KEGG ortholog K09703

Cross-references
COG: COG3535
